Reaction: Reduced acceptor (MNXM1102419) + 1-pyrroline-2-carboxylate (MNXM957) = D-proline (MNXM162989) + Acceptor (MNXM8975)
Not balanced or not checked.
Compounds:
- Reduced acceptor (MNXM1102419; keggC:C00030)
- 1-pyrroline-2-carboxylate (MNXM957; chebi:39785), C5H7NO2, charge 0, SMILES O=C([O-])C1=[NH+]CCC1
- D-proline (MNXM162989; chebi:57726), C5H9NO2, charge 0, SMILES O=C([O-])[C@H]1CCC[NH2+]1
- Acceptor (MNXM8975; keggC:C00028)

The same reaction in each source database:
- KEGG: D-Proline + Acceptor <=> 1-Pyrroline-2-carboxylate + Reduced acceptor

Names: D-proline:acceptor oxidoreductase; D-proline dehydrogenase
EC numbers: 1.5.99.13 (D-proline dehydrogenase)
Source identifiers: KEGG R09496
MetaNetX MNXR112917
